A drug

## Properties
Formula: C30H40N4. 2Cl
Exact mass: 526.2630
Mol weight: 527.57

## Efficacy
Antiseptic, Disinfectant

The drug described above: Dequalinium chloride (JAN/INN)
KEGG drug D01575
Also called: Nordman (TN)

## Classification
Anatomical Therapeutic Chemical (ATC) classification > D DERMATOLOGICALS > D08 ANTISEPTICS AND DISINFECTANTS > D08A ANTISEPTICS AND DISINFECTANTS > D08AH Quinoline derivatives > D08AH01 Dequalinium
Anatomical Therapeutic Chemical (ATC) classification > G GENITO URINARY SYSTEM AND SEX HORMONES > G01 GYNECOLOGICAL ANTIINFECTIVES AND ANTISEPTICS > G01A ANTIINFECTIVES AND ANTISEPTICS, EXCL. COMBINATIONS WITH CORTICOSTEROIDS > G01AC Quinoline derivatives > G01AC05 Dequalinium
Anatomical Therapeutic Chemical (ATC) classification > R RESPIRATORY SYSTEM > R02 THROAT PREPARATIONS > R02A THROAT PREPARATIONS > R02AA Antiseptics > R02AA02 Dequalinium
Therapeutic category of drugs in Japan > 2  Agents affecting individual organs > 23  Digestive organ agents > 239  Miscellaneous > 2399  Others
Classification of Japanese OTC drugs > Agents for dental and stomatological use > 73 Stomatologic and laryngologic remedies (incl. toche without claims for cough and phlegm)
Risk category of Japanese OTC drugs > Third-class OTC drugs > Inorganic and organic chemicals > Dequalinium chloride
Antimicrobials > Antibacterials > Bactericidal action > Quaternary ammonium compound

## Comment
Quinoline derivative, Quaternary ammonium compound
Therapeutic category: 2399
ATC code: D08AH01 G01AC05 R02AA02
Chemical structure group: DG00426
Product (DG00426): D01575<JP>

## Cross-references
CAS: 522-51-0
PubChem: 7848638
ChEBI: 31466
LigandBox: D01575
J-GLOBAL: J276.264A
